Organism: Paraburkholderia phymatum (strain DSM 17167 / CIP 108236 / LMG 21445 / STM815) (Burkholderia phymatum)

Sub-pathway: isopentenyl diphosphate from 1-deoxy-D-xylulose 5-phosphate
Step 1 of 6: 1-deoxy-D-xylulose 5-phosphate reductoisomerase, gene dxr (Bphy_1332), UniProt B2JIC0, EC 1.1.1.267
  1-deoxy-D-xylulose 5-phosphate + NADPH + H(+) => 2-C-methyl-D-erythritol 4-phosphate + NADP(+) [RHEA:13717]
  Cofactors: Mg(2+), Mn(2+)
  Function: Catalyzes the NADPH-dependent rearrangement and reduction of 1-deoxy-D-xylulose-5-phosphate (DXP) to 2-C-methyl-D-erythritol 4-phosphate (MEP).
  Evidence for the pathway: by sequence model
Step 2 of 6: 2-C-methyl-D-erythritol 4-phosphate cytidylyltransferase, gene ispD (Bphy_0998), UniProt B2JGK2, EC 2.7.7.60
  2-C-methyl-D-erythritol 4-phosphate + CTP + H(+) = 4-CDP-2-C-methyl-D-erythritol + diphosphate [RHEA:13429]
  Function: Catalyzes the formation of 4-diphosphocytidyl-2-C-methyl-D-erythritol from CTP and 2-C-methyl-D-erythritol 4-phosphate (MEP).
  Evidence for the pathway: by sequence model
Step 3 of 6: 4-diphosphocytidyl-2-C-methyl-D-erythritol kinase, gene ispE (Bphy_0316), UniProt B2JCP0, EC 2.7.1.148
  4-CDP-2-C-methyl-D-erythritol + ATP = 4-CDP-2-C-methyl-D-erythritol 2-phosphate + ADP + H(+) [RHEA:18437]
  Function: Catalyzes the phosphorylation of the position 2 hydroxy group of 4-diphosphocytidyl-2C-methyl-D-erythritol.
  Evidence for the pathway: by sequence model
Step 4 of 6: 2-C-methyl-D-erythritol 2,4-cyclodiphosphate synthase, gene ispF (Bphy_0999), UniProt B2JGK3, EC 4.6.1.12
  4-CDP-2-C-methyl-D-erythritol 2-phosphate = 2-C-methyl-D-erythritol 2,4-cyclic diphosphate + CMP [RHEA:23864]
  Cofactors: a divalent metal cation
  Evidence for the pathway: by sequence model

Pathway: isopentenyl diphosphate biosynthesis via DXP pathway (isoprenoid biosynthesis) in Paraburkholderia phymatum (strain DSM 17167 / CIP 108236 / LMG 21445 / STM815) (Burkholderia phymatum).
